MNXR197520: reaction in the MetaNetX namespace

Reaction: (+)-epigallocatechin (MNXM114768) + 2 NADP(+) (MNXM5) = Ephdine (MNXM1369089) + 3 H(+) (MNXM1) + 2 NADPH (MNXM738702)
Mass and charge balanced.
Compounds:
- (+)-epigallocatechin (MNXM114768; chebi:71227), C15H14O7, charge 0, SMILES OC1=CC2=C(C[C@H](O)[C@H](C3=CC(O)=C(O)C(O)=C3)O2)C(O)=C1
- NADP(+) (MNXM5; chebi:58349), C21H25N7O17P3, charge -3, SMILES NC(=O)C1=CC=C[N+]([C@@H]2O[C@H](COP(=O)([O-])OP(=O)([O-])OC[C@H]3O[C@@H](N4C=NC5=C4N=CN=C5N)[C@H](OP(=O)([O-])[O-])[C@@H]3O)[C@@H](O)[C@H]2O)=C1
- Ephdine (MNXM1369089; seedM:cpd03505), C15H9O7, charge -1, SMILES O=C1C=C([O-])C=C2OC(C3=CC(O)=C(O)C(O)=C3)C(=O)C=C12
- H(+) (MNXM1; mnx:PROTON), H, charge 1, SMILES [H+]
- NADPH (MNXM738702; chebi:57783), C21H26N7O17P3, charge -4, SMILES NC(=O)C1=CN([C@@H]2O[C@H](COP(=O)([O-])OP(=O)([O-])OC[C@H]3O[C@@H](N4C=NC5=C4N=CN=C5N)[C@H](OP(=O)([O-])[O-])[C@@H]3O)[C@@H](O)[C@H]2O)C=CC1

The same reaction in each source database:
- ModelSEED rxn45909: 2 NADP + (+)-epigallocatechin = 2 NADPH + 3 H+ + Ephdine
